Oncogenic RAS-dependent control of cellular metabolism
The Metabolic Landscape of RAS-Driven Cancers from biology to therapy. Suman Mukhopadhyay, et al. Nat Cancer. ;2(3):271-283. PMC8045781, F2

Mutant RAS deregulates key metabolic processes, including glutaminolysis, glycolysis, autophagy, and macropinocytosis. Oncogenic KRAS directs glucose metabolism into hexosamine biosynthetic pathways by upregulating several key glycolytic enzymes, and induces the nonoxidative pentose phosphate pathway to support increased nucleic acid biosynthesis. RAS-driven cancer cells alter glutaminolysis to support rewired metabolism. Altered glutaminolysis is a key feature of KRAS-dependent cancer cells. KRAS regulated glutamine metabolic rewiring influenced the TCA cycle, which is critical for nucleotide biosynthesis to support cell growth and survival. KRAS-driven tumors require glutaminolysis for redox balance. KRAS-mediated activated NRF2 is depicted as a key transcription factor that modulates redox homeostasis for the survival of cells under oxidative stress. Cells harboring mutant RAS are characterized by increased macropinocytosis, autophagy, and mitophagy, processes which help generate the energy and macromolecules needed for accelerated tumor proliferation. Mutant RAS also regulates stress granule formation, which helps mediate chemoresistance. Yellow box indicates RAS-dependent gene and/or protein expression, with arrows indicating increased or decreased expression. Purple box indicates oncogenic KRAS. GDH1: Glutamate DeHydrogenase 1; TCA: Tricarboxylic Acid; COX2: Cyclooxygenase 2; HK1,2: Hexokinase 1 and 2; GLUT1: Glucose Transporter-1; PFK1: Phosphofructokinase-1; ENO1: alpha-enolase-1; LDHA: Lactate Dehydrogenase; ME1: Malic Enzyme-1; ROS: Reactive Oxygen Species; GOT1,2: Glutamate Oxaloacetate Transaminase 1,2.

Text mining of the figure suggests these Homo sapiens genes: HK2, HK1, ENO1, GFPT1, GFPT2, RPE, RPIA, SLC1A5, GLS, GOT2, FASN, GPX4, ME1, GOT1, KRAS, MT-CO2
